# HCAR2-HCAR3 complex

Organism: Homo sapiens
Source: CORUM
Cell line: HEK293 cells
Purification: bioluminescence resonance energy transfer
Reference: PMID 20380810

The deorphanized niacin receptor subtypes NIACR1 (GPR109A) and NIACR2 (GPR109B) play an essential role in the regulation of metabolic processes and immune reactions. Both receptors belong to the G-protein-coupled receptor (GPCR) family. The extent of homo- and hetero-dimerization of the niacin receptors did not vary after activation of the receptors with selective agonists, indicating that the dimerization state of NIACR1 and NIACR2 is not regulated by ligand binding. Detection of niacin receptor dimers in both plasma membrane- and endoplasmic reticulum-enriched fractions suggests that they are formed early in the biosynthetic pathway (PMID: 20380810).

Subunits (2):
- HCAR2 (hydroxycarboxylic acid receptor 2): Hydroxycarboxylic acid receptor 2
- HCAR3 (hydroxycarboxylic acid receptor 3): Hydroxycarboxylic acid receptor 3

Synonyms: NIACR1-NIACR2 complex; GPR109A-GPR109B complex
Functions: G protein-coupled receptor signaling pathway; nicotinic acid receptor activity
